Scheme shows some of the potential kinase activity-dependent and scaffold-dependent mechanisms by which GRK2 may modulate epithelial cell migration
New roles of G protein-coupled receptor kinase 2 (GRK2) in cell migration. Petronila Penela, et al. Cell Adh Migr. 2009 Jan-Mar;3(1):19-23. PMC2675143, Figure 1

The scheme shows some of the potential kinase activity-dependent and scaffold-dependent mechanisms by which GRK2 may modulate epithelial cell migration. In response to pro-migratory stimuli acting through GPCRs, GRK2 would be recruited in a Gβγ-dependent manner to sites of the plasma membrane wherein chemotactic activation is taking place. At such specific locations, GRK2 could interact with different signalling complexes involved in cell migration in a receptor- and cell-type specific manner, what might drive different migratory responses. In response to Gi-coupled S1P receptors, GRK2 dynamically interacts with the adaptor protein GIT1 in epithelial cells and fibroblasts. Acting as a scaffold molecule, GRK2 facilitates the localized activation of the Rac/PAK/MEK/ERK pathway, leading to increased focal adhesion (FA) turnover and F-actin polymerization at the leading edge, events that are critical for cell motility and invasion. On the other hand, many chemokine receptors promote the phosphorylation of the receptor itself by GRK2 leading to desensitization of G-protein-dependent signalling pathways, what might be instrumental for the maintenance of motility. Finally, some chemoatractants can trigger GRK2-mediated phosphorylation of ezrin and tubulin. Phosphorylation-dependent activation of ezrin, a molecule that links the actin cytoskeleton to the plasma membrane in order to promote membrane ruffles and filopodia among other structures, is essential for locomotion of cells adopting an amoeboid-like migration mode, while microtubule dynamics might affect cell polarization or protrusive activity in different cell types. See main text for details.

Candidate Homo sapiens genes, from OCR of the figure and alias matching: PAK1, GNAI1, GNAI3, GNAI2, NMUR1, GRK2, MAP2K1, GNAT2, RAC3, PAK4, RHOG, MAP2K2, PAK2, PAK3, GNAT1, RAC1, GNAZ, GNAT3, MAPK1, PAK5, RAC2, MAPK3, PAK6, GNAO1
